# Genistein <=> Dihydrogenistein
KEGG reaction R13061

## Equation
Genistein <=> Dihydrogenistein

## Compounds
- Genistein (C06563, C15H10O5)
- Dihydrogenistein (C14458, C15H12O5)

## Substrate-product pairs
- Genistein / Dihydrogenistein (RC00805)

## Pathways
- Degradation of flavonoids (map00946)

## Comment
- unclear reaction

## References
- Mace TA et al. Soy isoflavones and their metabolites modulate cytokine-induced natural killer cell function. Sci Rep 9:5068 (2019) PMID:30911044
